Organism: Homo sapiens

Regulation collected from pathway and interaction resources:
1. FUS (RNA-binding protein FUS) activates [this gene product] [HINT, SIGNOR; PMID 23681068, 35271311, 23022481]
2. PRKACA (cAMP-dependent protein kinase catalytic subunit alpha) acts on [this gene product] [PhosphoSite; PMID 21609790, 24602413]
3. PRMT5 (Protein arginine N-methyltransferase 5) activates [this gene product] [HINT, Wang; PMID 26700805, 35271311]
4. USP9X (Ubiquitin carboxyl-terminal hydrolase 9X) activates [this gene product] [HINT, SIGNOR; PMID 23112048, 35271311]
5. MIB1 (E3 ubiquitin-protein ligase MIB1) inhibits [this gene product] [SIGNOR; PMID 23615451]
6. PPM1G (Protein phosphatase 1G) acts on [this gene product] [DEPOD; PMID 17984321]
7. RPS6KB1 (Ribosomal protein S6 kinase beta-1) acts on [this gene product] [PhosphoSite; PMID 34161763]
8. Signalling regulators without a cited paper, each activates [this gene product]: AAAS, CLNS1A, HNRNPC, NUP153, NUP155, NUP188, NUP205, NUP210, NUP214, NUP35, NUP42, NUP43, NUP50, NUP85, NUP88, NUP93, NUP98, POM121, RAE1, RANBP2, SEH1L, TPR, WDR77 [Wang]
9. Signalling regulators without a cited paper, each inhibits [this gene product]: HNRNPA1 [Wang]
10. CREB1 (Cyclic AMP-responsive element-binding protein 1) induces transcription of [this gene product] [ExTRI, GEREDB, NTNU.Curated; PMID 14742439, 20739549]
11. SMAD3 (SMAD family member 3) represses transcription of [this gene product] [ExTRI, NTNU.Curated; PMID 20123992, 21965288]
12. BARX2 (Homeobox protein BarH-like 2) induces transcription of [this gene product] [ExTRI, NTNU.Curated; PMID 19269978]
13. E2F4 (Transcription factor E2F4) regulates transcription of [this gene product] [HTRIdb; PMID 17531812]
14. ELK1 (ETS domain-containing protein Elk-1) induces transcription of [this gene product] [ExTRI, NTNU.Curated; PMID 21362474]
15. JUN (Transcription factor Jun) represses transcription of [this gene product] [TRRUST, DoRothEA confidence D; PMID 15550677]
16. MYC (Myc proto-oncogene protein) induces transcription of [this gene product] [DoRothEA-A, HTRI, HTRIdb, TFactS, DoRothEA confidence A; PMID 12747840]
17. RBPJ (Recombining binding protein suppressor of hairless) induces transcription of [this gene product] [ExTRI, NTNU.Curated; PMID 18239137]
18. SCX (Basic helix-loop-helix transcription factor scleraxis) induces transcription of [this gene product] [ExTRI, NTNU.Curated; PMID 22474292]
19. SRF (Serum response factor) induces transcription of [this gene product] [TRRUST, DoRothEA confidence D; PMID 15550677]
20. hsa-miR-200b* targets the mRNA of [this gene product] [ncRDeathDB; PMID 25228082]
21. hsa-miR-200b-3p targets the mRNA of [this gene product] [ncRDeathDB; PMID 25228082]
22. hsa-miR-21 targets the mRNA of [this gene product] [miRTarBase; PMID 23657402]
23. Small molecules without a cited paper, each acts on [this gene product]: 451415, 86289437 [CancerDrugsDB]
24. Phosphorylation at Ser4 by PRKACA [PhosphoSite]
25. Phosphorylation at Ser5 by PRKACA [PhosphoSite]
26. Phosphorylation at Ser8 by PRKACA [PhosphoSite]
27. Phosphorylation at Ser49 by RPS6KB1 [PhosphoSite]
28. Phosphorylation at Thr85 by PRKACA [PhosphoSite]
29. Phosphorylation at Ser187 by PRKACA [PhosphoSite]
30. Binding partners, no direction known: BAG6 [HPRD, Lit-BM-17, SPIKE; PMID 16169070, 21900206, 16713569]; BCL2 [HPRD, Lit-BM-17; PMID 9389483]; BLOC1S6 [HuRI, IntAct; PMID 25416956, 32296183]; BYSL [HuRI, InnateDB, IntAct; PMID 25416956, 32296183]; COIL [BioGRID, HINT, HPRD, IntAct, SPIKE; PMID 12361597, 11641277, 21070772, 21072240, 16713569]; COPS6 [HPRD, Lit-BM-17, SPIKE; PMID 16169070, 21900206]; DDX20 [HINT, HPRD, IntAct, SPIKE, Wang; PMID 10601333, 11714716, 19928837, 21072240, 23752268, 35271311, 10942426, 32814053, 17145710]; FAM9B [HuRI, IntAct; PMID 25416956, 32296183]; FBL [HINT, HPRD, IntAct, Lit-BM-17, SPIKE; PMID 11509230, 19928837, 8670859]; FUBP1 [HINT, HPRD, Lit-BM-17; PMID 10734235, 19928837]; GAR1 [BioGRID, HINT, HPRD, SPIKE; PMID 12244096, 11509230, 16189514]; GDF9 [HPRD, Lit-BM-17, SPIKE; PMID 16169070, 21900206]; GEMIN2 [BioGRID, DIP, HINT, HPRD, HuRI, IntAct, Lit-BM-17, SPIKE, Wang; PMID 26092730, 23022347, 11714716, 18984161, 19928837, 21816274, 22607171, 31799625, 35271311, 9323129, 10942426, 11092763, 21900206, 32296183, 12668731, 21300694, 23112048, 23221635, 26908624, 17145710]; GEMIN4 [HINT, SPIKE; PMID 11714716, 19928837, 23752268, 35271311, 17145710]; GEMIN5 [HINT, HPRD, IntAct, SPIKE, Wang; PMID 11714716, 35271311, 17145710]; GEMIN6 [HINT, Wang; PMID 19928837, 33961781, 35271311]; GEMIN7 [HINT, HPRD, SPIKE, Wang; PMID 11748230, 12065586, 19928837, 33961781, 16189514]; HNRNPR [BioGRID, HINT, HPRD, SPIKE; PMID 11773003, 11574476, 19928837, 16189514]; HNRNPU [HPRD, SPIKE; PMID 8670859]; IQUB [HuRI, IntAct; PMID 32296183, 32814053]; KPNB1 [HINT, HPRD, SPIKE; PMID 12095920, 21072240, 17145710]; KRTAP19-7 [HuRI, IntAct; PMID 32296183, 32814053]; LENG8 [HPRD, SPIKE; PMID 16189514, 16713569]; LRIF1 [HPRD, Lit-BM-17, SPIKE; PMID 16169070, 21900206]; LSM1 [HPRD, SPIKE; PMID 10851237, 16189514]; LSM2 [HPRD, SPIKE; PMID 10851237, 16189514]; LSM3 [HPRD, SPIKE; PMID 10851237, 16189514]; LSM4 [HPRD, SPIKE; PMID 10851237, 16189514]; LSM5 [HPRD, SPIKE; PMID 10851237, 16189514]; LSM6 [HPRD, SPIKE; PMID 10851237, 16189514]
31. Binding partners, no direction known: NTAQ1 [HPRD, SPIKE; PMID 16189514, 17145710]; OSTF1 [DOMINO, HPRD, Lit-BM-17, SPIKE; PMID 11551898, 16189514]; POLR1C [HuRI, IntAct; PMID 25416956, 32296183]; POLR2A [DIP, HPRD, IntAct; PMID 26700805, 11149922]; POP7 [HPRD, SPIKE; PMID 14715275, 16189514]; SCAF11 [HPRD, SPIKE; PMID 10942426, 11092763, 9323129, 17145710]; [this gene product] [DIP, HINT, HPRD, HuRI, IntAct, Lit-BM-17; PMID 23022347, 14715275, 19928837, 21300694, 29997244, 35271311, 36114190, 8670859, 16189514, 21516116, 22365833, 25416956, 32296183, 32814053, 10942426, 19447967, 26186194]; SNRNP70 [DIP, HINT, IntAct; PMID 26828962, 19928837, 33961781, 35271311]; SNRPA [HINT, SPIKE; PMID 35271311, 9323129]; SNRPB [BioGRID, HINT, HPRD, IntAct, SPIKE; PMID 11720283, 10556282, 16087681, 21072240, 33961781, 35271311, 9323129, 17145710]; SNRPD1 [HINT, HPRD, IntAct; PMID 10556282, 10851237, 11135666, 16087681, 19928837, 21816274, 35271311, 9323129, 10942426]; SNRPD2 [HINT, HPRD; PMID 10556282, 16087681, 19928837, 21816274, 35271311, 10942426, 9323129]; SNRPD3 [HINT, HPRD; PMID 10556282, 10851237, 11135666, 9323129]; SNRPE [HINT, HPRD, SPIKE; PMID 10556282, 21816274, 33961781, 9323129]; SNRPF [HINT, HPRD; PMID 10556282, 19928837, 21816274, 33961781, 35271311]; SNRPG [HINT, HPRD, IntAct, SPIKE; PMID 10556282, 19928837, 21816274, 33961781, 9323129]; STRAP [HINT, HPRD; PMID 19928837, 33961781, 35271311, 15848170]; SYNCRIP [HPRD, SPIKE; PMID 11773003, 16189514]; TIAL1 [HPRD, SPIKE; PMID 15304326]; TP53 [HINT, HPRD, Lit-BM-17, SPIKE; PMID 11704667, 21900206, 16713569]; UNC119 [HPRD, Lit-BM-17, SPIKE; PMID 16169070, 21900206]; VPS28 [HINT, IntAct; PMID 26871637, 21516116]; ZEB2 [HPRD, SPIKE; PMID 10942426, 11092763, 9323129, 17145710]

Intercellular roles and location: intracellular

Target: SMN1
Identifier: Q16637
Protein name: Survival motor neuron protein